PRM15 (SGD:S000004891)
GO-CAM causal activity model. Organism: Saccharomyces cerevisiae S288C.

Annotated activities:
- PRM15 acts in inosine catabolic process [mutant phenotype: PMID 23670538]
- PRM15 acts in guanosine catabolic process [mutant phenotype: PMID 23670538]
- PRM15 has phosphopentomutase activity [direct assay, mutant phenotype: PMID 23103740, PMID 23670538]
Other statements:
- PRM15 (located in cytoplasm) [high throughput direct assay: PMID 14562095]
- PRM15 (located in nucleus) [high throughput direct assay: PMID 14562095]